# Lung adenocarcinoma
Organism: Homo sapiens
Source: UniProt tissue, tissue

Members (3):
1. ECT2, HORMAD2, SELENBP1